A KEGG ortholog group

[Reactions catalysed]
- Gibberellin A44 diacid + 2-Oxoglutarate + Oxygen <=> Gibberellin A19 + Succinate + CO2 + H2O (R03806)
- Gibberellin A19 + 2 2-Oxoglutarate + 2 Oxygen <=> Gibberellin A20 + 3 CO2 + 2 Succinate + H2O (R03807)
- Gibberellin A53 + 2-Oxoglutarate + Oxygen <=> Gibberellin A44 diacid + Succinate + CO2 (R05097)
- Gibberellin A12 + 2-Oxoglutarate + Oxygen <=> Gibberellin A15 open lactone + Succinate + CO2 (R06322)
- Gibberellin A15 open lactone + 2-Oxoglutarate + Oxygen <=> Gibberellin A24 + Succinate + CO2 + H2O (R06323)
- Gibberellin A24 <=> Gibberellin A9 + CO2 (R06326)

[Pathways]
- Diterpenoid biosynthesis (map00904)
- Metabolic pathways (map01100)
- Biosynthesis of secondary metabolites (map01110)

[Modules]
- Gibberellin A4/A1 biosynthesis, plants, GA12/GA53 => GA4/GA1 (M00928)

[Functional classification]
- Enzymes > 1. Oxidoreductases > 1.14  Acting on paired donors, with incorporation or reduction of molecular oxygen > 1.14.11  With 2-oxoglutarate as one donor, and incorporation of one atom of oxygen into each donor > 1.14.11.12  this ortholog

The ortholog described above: gibberellin-44 dioxygenase
KEGG ortholog K05282
Symbol: GA20ox
EC: 1.14.11.12

[Genes in model organisms]
- Arabidopsis thaliana (thale cress): GA20OX5, GA20OX4, GA20OX1, GA20OX3, GA20OX2
- Oryza sativa japonica (Japanese rice): 20ox2, 4334841, 9269090

[Cross-references]
- GO: 0045544

[References]
- Spielmeyer W et al. Semidwarf (sd-1), "green revolution" rice, contains a defective gibberellin 20-oxidase gene. Proc Natl Acad Sci U S A 99:9043-8 (2002) doi:10.1073/pnas.132266399
- Rieu I et al. The gibberellin biosynthetic genes AtGA20ox1 and AtGA20ox2 act, partially redundantly, to promote growth and development throughout the Arabidopsis life cycle. Plant J 53:488-504 (2008) doi:10.1111/j.1365-313X.2007.03356.x
